Nicotinate D-ribonucleotide + ATP = Deamido-NAD+ + Pyrophosphate ( Nicotinate and Nicotinamide metabolism )

Organism: Homo sapiens
Source: INOH (Pathway Commons 12) MI0029860

Steps:

Step 1: Phosphorylation
Reaction: ATP + Nicotinate D-ribonucleotide <=> Deamido-NAD+ + Pyrophosphate
Takes place in: cell
Enzyme or catalyst: NMNAT2 | NMNAT1
Where:
  Nicotinate D-ribonucleotide = nicotinic acid D-ribonucleotide

Genes (2): NMNAT1, NMNAT2